EC 4.1.1.17: ornithine decarboxylase

Other names: L-ornithine carboxy-lyase
Class: Lyases (EC 4.-.-.-) > Carbon-carbon lyases (EC 4.1.-.-) > Carboxy-lyases (EC 4.1.1.-)
Reaction catalysed:
- L-ornithine + H(+) = putrescine + CO2
Rhea reactions: L-ornithine + H(+) = putrescine + CO2 (RHEA:22964)
Cofactors recorded on its proteins: pyridoxal 5'-phosphate (33)
Pathways recorded on its proteins:
- Amine and polyamine biosynthesis; putrescine biosynthesis via L-ornithine pathway; putrescine from L-ornithine (31)
- Alkaloid biosynthesis; nicotine biosynthesis (4)

Swiss-Prot proteins (33 in 30 organisms):
- Bos taurus (Bovine): ODC1 (P27117)
- Caenorhabditis elegans: odc-1 (P41931)
- Candida albicans (strain SC5314 / ATCC MYA-2876) (Yeast): SPE1 (P78599)
- Capsicum annuum (Capsicum pepper): ODC (Q8S3N2)
- Cricetulus griseus (Chinese hamster) (Cricetulus barabensis griseus): ODC1 (P14019)
- Datura stramonium (Jimsonweed) (Common thornapple): P50134
- Dictyostelium discoideum (Social amoeba): odc (Q54UF3)
- Drosophila melanogaster (Fruit fly): Odc1 (P40807), Odc2 (P40808)
- Erythroxylum novogranatense (Peruvian coca) (Erythroxylum coca var. novogranatense): ODC (A0A9E8M4N8)
- Escherichia coli (strain K12): speC (P21169), speF (P24169)
- Gallus gallus (Chicken): ODC1 (P27118)
- Haemophilus influenzae (strain ATCC 51907 / DSM 11121 / KW20 / Rd): speF (P44317)
- Homo sapiens (Human): ODC1 (P11926)
- Lactobacillus sp. (strain 30a): odcI (P43099)
- Leishmania donovani: P27116
- Mus musculus (Mouse): Odc1 (P00860)
- Mus pahari (Indochinese shrew-like mouse) (Coelomys pahari): Odc1 (P27119)
- Neurospora crassa (strain ATCC 24698 / 74-OR23-1A / CBS 708.71 / DSM 1257 / FGSC 987): spe-1 (P27121)
- Nicotiana glauca (Glaucous tobacco) (Tree tobacco): ODC (E0WN94)
- Nicotiana glutinosa (Tobacco): ODC (Q9FPK5)
- Nicotiana tabacum (Common tobacco): ODC1A (A0A1S4AUX8), ODC1B (P93351)
- Panagrellus redivivus (Microworm): ODC (P49725)
- Paracoccidioides brasiliensis: ODC (Q92445)
- Rattus norvegicus (Rat): Odc1 (P09057)
- Saccharomyces cerevisiae (strain ATCC 204508 / S288c) (Baker's yeast): SPE1 (P08432)
- Schizosaccharomyces pombe (strain 972 / ATCC 24843) (Fission yeast): spe1 (Q9UQW9)
- Selenomonas ruminantium: ldc (O50657)
- Solanum lycopersicum (Tomato) (Lycopersicon esculentum): ODC (O22616)
- Trypanosoma brucei brucei: P07805
- Xenopus laevis (African clawed frog): odc1-a (P27120)
